# Lgmn (legumain)

Organism: Mus musculus
Source: PhosphoSitePlus regulatory sites

Modified sites with a known effect (1):
- T324 phosphorylation: LKRKLLRtNDVKESQ | function: activity, inhibited | process: neural plasticity; signaling pathway regulation | PMID 31004063; 34343610

Protein type: EC 3.4.22.34; Protease
UniProt: O89017
